FAR3 (SGD:S000004656)
GO-CAM causal activity model. Organism: Saccharomyces cerevisiae S288C.

Annotated activities:
- FAR3 acts in re-entry into mitotic cell cycle after pheromone arrest [PMID 12588993]
- FAR3 has no recorded molecular function [GO_REF:0000015]
Other statements:
- FAR3 (located in Golgi cis cisterna) [PMID 22782902]
- FAR3 (located in cell periphery) [PMID 26928762]
- FAR3 (located in endoplasmic reticulum) [PMID 14562095]
- FAR3 (located in endoplasmic reticulum) [PMID 23625923]
- FAR3 (part of FAR/SIP/STRIPAK complex) [PMID 12588993, PMID 20977626]